# TPT1 (tumor protein, translationally-controlled 1)

Organism: Homo sapiens
Source: CollecTRI2
Regulator class: candidate transcription cofactor
Content: signed links from curated resources and from text mining of abstracts (ExTRI2); counts in brackets are statements of an increase or a decrease

Activated targets (15):
- BCL2 (BCL2 apoptosis regulator): ExTRI2; PMID 28409693
- CCND2 (cyclin D2): ExTRI2; PMID 24248465
- CDK2 (cyclin dependent kinase 2): ExTRI2 (2 up, 0 down); PMID 26969900, 24248465
- CXCL8 (C-X-C motif chemokine ligand 8): ExTRI2; PMID 37806090
- DLG4 (discs large MAGUK scaffold protein 4): ExTRI2; PMID 36738496
- IL6 (interleukin 6): ExTRI2; PMID 26969900
- MCL1 (MCL1 apoptosis regulator, BCL2 family member): ExTRI2; PMID 35562118
- MTOR (mechanistic target of rapamycin kinase): ExTRI2; PMID 27813490
- MYT1L (myelin transcription factor 1 like): ExTRI2 (3 up, 0 down); PMID 32174219, 36426657
- PLK1 (polo like kinase 1): ExTRI2; PMID 26802898
- PPP1R12A (protein phosphatase 1 regulatory subunit 12A): ExTRI2; PMID 24918292
- RHOA (ras homolog family member A): ExTRI2 (6 up, 0 down); PMID 24918292
- SYN1 (synapsin I): ExTRI2; PMID 36738496
- SYP (synaptophysin): ExTRI2; PMID 36738496
- TERT (telomerase reverse transcriptase): ExTRI2; PMID 34407217

Repressed targets (9):
- BAX (BCL2 associated X, apoptosis regulator): ExTRI2 (0 up, 2 down); PMID 24043250
- BNIP3 (BCL2 interacting protein 3): ExTRI2; PMID 31320615
- CCNB1 (cyclin B1): ExTRI2; PMID 31827205
- FOXO1 (forkhead box O1): ExTRI2; PMID 24248465
- MSX1 (msh homeobox 1): ExTRI2; PMID 19364479
- MSX2 (msh homeobox 2): ExTRI2; PMID 19364479
- POU5F1 (POU class 5 homeobox 1): ExTRI2 (0 up, 6 down); PMID 22281008
- TP53 (tumor protein p53): ExTRI2 (0 up, 2 down); PMID 22157679
- TRIM63 (tripartite motif containing 63): ExTRI2; PMID 27813490

Targets with no sign in the literature, given a positive sign by the database's default rules (5):
- ACTR3 (actin related protein 3): ExTRI2; PMID 16222718
- BRCA1 (BRCA1 DNA repair associated): ExTRI2; PMID 34407217
- CRTC2 (CREB regulated transcription coactivator 2): ExTRI2; PMID 31974368
- RAN (RAN, member RAS oncogene family): ExTRI2; PMID 16222718
- TERF1 (telomeric repeat binding factor 1): ExTRI2; PMID 34407217
